# Centromere
Organism: Homo sapiens
Source: UniProt keyword, keyword

Members (149):
AHCTF1, ANAPC16, AURKB, AURKC, BIRC5, BOD1, BOD1L2, BUB1, BUB1B, BUB3, C9orf78, CBX5, CDC20, CDCA8, CDT1, CENPA, CENPB, CENPC, CENPE, CENPF, CENPH, CENPI, CENPK, CENPL, CENPM, CENPN, CENPO, CENPP, CENPQ, CENPS, CENPT, CENPU, CENPV, CENPW, CENPX, CFDP1, CHAMP1, CKAP5, CLASP1, CLASP2, CSNK1A1, CTCF, DAPK3, DAXX, DCTN3, DCTN5, DCTN6, DSN1, DYNC1I1, DYNC1LI1
DYNLT3, ERCC6L, ERCC6L2, FBXO28, FIRRM, FLYWCH1, FMR1, GPATCH11, HJURP, HNRNPU, HSF1, INCENP, ITGB3BP, KANSL1, KAT5, KAT7, KIF2B, KIF2C, KNL1, KNSTRN, KNTC1, LRWD1, LUZP1, MAD1L1, MAD2L1, MCRS1, MEAF6, MEIKIN, MIS12, MIS18A, MIS18BP1, NDC80, NDE1, NDEL1, NEK2, NGDN, NSL1, NUDCD2, NUF2, NUP107, NUP133, NUP37, NUP43, NUP85, OIP5, PHF2, PHF6, PINX1, PKHD1, PLK1
PMF1, PPP1CC, PPP2CA, PPP2CB, PPP2R1A, PPP2R5A, PPP2R5C, PRP4K, RAD21, RANGAP1, RASSF2, RCC2, REC8, SEH1L, SEPTIN2, SEPTIN6, SEPTIN7, SGO1, SGO2, SKA1, SKA2, SKA3, SMC1A, SMC1B, SMC3, SPAG5, SPC24, SPC25, SPDL1, SPOUT1, SS18L1, STAG1, STAG2, STAG3, SUV39H1, SUV39H2, SYCP1, SYCP2L, SYCP3, TEX14, TP53BP1, TPR, UVRAG, ZNF207, ZNF276, ZNF330, ZW10, ZWILCH, ZWINT